Category: ATP-dependent AMP-binding enzyme
Organism: Homo sapiens
Source: UniProt family, family

Members (27):
1. AACS, AASDH, ACSBG1, ACSBG2, ACSF2, ACSF3, ACSL1, ACSL3, ACSL4, ACSL5, ACSL6, ACSM1, ACSM2A, ACSM2B, ACSM3, ACSM4, ACSM5, ACSM6, ACSS1, ACSS2, ACSS3, SLC27A1, SLC27A2, SLC27A3, SLC27A4, SLC27A5, SLC27A6